# Reference proteome (part 4 of 6)
Organism: Homo sapiens
Source: UniProt keyword, keyword

Members (20325):
MRM3, MRNIP, MRO, MROH1, MROH2A, MROH2B, MROH5, MROH6, MROH7, MROH8, MROH9, MRPL1, MRPL10, MRPL11, MRPL12, MRPL13, MRPL14, MRPL15, MRPL16, MRPL17, MRPL18, MRPL19, MRPL2, MRPL20, MRPL21, MRPL22, MRPL23, MRPL24, MRPL27, MRPL28, MRPL3, MRPL30, MRPL32, MRPL33, MRPL34, MRPL35, MRPL36, MRPL37, MRPL38, MRPL39, MRPL4, MRPL40, MRPL41, MRPL42, MRPL43, MRPL44, MRPL45, MRPL46, MRPL47, MRPL48
MRPL49, MRPL50, MRPL51, MRPL52, MRPL53, MRPL54, MRPL55, MRPL57, MRPL58, MRPL9, MRPS10, MRPS11, MRPS12, MRPS14, MRPS15, MRPS16, MRPS17, MRPS18A, MRPS18B, MRPS18C, MRPS2, MRPS21, MRPS22, MRPS23, MRPS24, MRPS25, MRPS26, MRPS27, MRPS28, MRPS30, MRPS31, MRPS33, MRPS34, MRPS35, MRPS5, MRPS6, MRPS7, MRPS9, MRRF, MRS2, MRTFA, MRTFB, MRTO4, MS4A1, MS4A10, MS4A12, MS4A13, MS4A14, MS4A15, MS4A18
MS4A2, MS4A3, MS4A4A, MS4A4E, MS4A5, MS4A6A, MS4A6E, MS4A7, MS4A8, MSANTD1, MSANTD2, MSANTD3, MSANTD4, MSANTD5, MSANTD7, MSC, MSGN1, MSH2, MSH3, MSH4, MSH5, MSH6, MSI1, MSI2, MSL1, MSL2, MSL3, MSL3B, MSLN, MSLNL, MSMB, MSMO1, MSMP, MSN, MSR1, MSRA, MSRB1, MSRB2, MSRB3, MSS51, MST1, MST1L, MST1R, MSTN, MSTO1, MSX1, MSX2, MT-ATP6, MT-ATP8, MT-CO1
MT-CO2, MT-CO3, MT-CYB, MT-ND1, MT-ND2, MT-ND3, MT-ND4, MT-ND4L, MT-ND5, MT-ND6, MT-RNR1, MT-RNR2, MT1A, MT1B, MT1DP, MT1E, MT1F, MT1G, MT1H, MT1HL1, MT1L, MT1M, MT1X, MT2A, MT3, MT4, MTA1, MTA2, MTA3, MTAP, MTARC1, MTARC2, MTBP, MTCH1, MTCH2, MTCL1, MTCL2, MTCL3, MTCP1, MTDH, MTERF1, MTERF2, MTERF3, MTERF4, MTF1, MTF2, MTFMT, MTFP1, MTFR1, MTFR1L
MTFR2, MTG1, MTG2, MTHFD1, MTHFD1L, MTHFD2, MTHFD2L, MTHFR, MTHFS, MTHFSD, MTIF2, MTIF3, MTLN, MTM1, MTMR1, MTMR10, MTMR11, MTMR12, MTMR14, MTMR2, MTMR3, MTMR4, MTMR6, MTMR7, MTMR8, MTMR9, MTNAP1, MTNR1A, MTNR1B, MTO1, MTOR, MTPAP, MTPN, MTR, MTRES1, MTREX, MTRF1, MTRF1L, MTRFR, MTRNR2L1, MTRNR2L10, MTRNR2L11, MTRNR2L12, MTRNR2L13, MTRNR2L2, MTRNR2L3, MTRNR2L4, MTRNR2L5, MTRNR2L6, MTRNR2L7
MTRNR2L8, MTRNR2L9, MTRR, MTSS1, MTSS2, MTTP, MTURN, MTUS1, MTUS2, MTX1, MTX2, MTX3, MUC1, MUC12, MUC13, MUC15, MUC16, MUC17, MUC19, MUC2, MUC20, MUC21, MUC22, MUC3A, MUC3B, MUC4, MUC5AC, MUC5B, MUC6, MUC7, MUCL1, MUCL3, MUL1, MUS81, MUSK, MUSTN1, MUTYH, MVB12A, MVB12B, MVD, MVK, MVP, MX1, MX2, MXD1, MXD3, MXD4, MXI1, MXRA5, MXRA7
MXRA8, MYADM, MYADML2, MYB, MYBBP1A, MYBL1, MYBL2, MYBPC1, MYBPC2, MYBPC3, MYBPH, MYBPHL, MYC, MYCBP, MYCBP2, MYCBPAP, MYCL, MYCLP1, MYCN, MYCNOS, MYCT1, MYD88, MYDGF, MYEF2, MYEOV, MYF5, MYF6, MYG1, MYH1, MYH10, MYH11, MYH13, MYH14, MYH15, MYH16, MYH2, MYH3, MYH4, MYH6, MYH7, MYH7B, MYH8, MYH9, MYL1, MYL10, MYL11, MYL12A, MYL12B, MYL2, MYL3
MYL4, MYL5, MYL6, MYL6B, MYL7, MYL9, MYLIP, MYLK, MYLK2, MYLK3, MYLK4, MYMK, MYMX, MYNN, MYO10, MYO15A, MYO15B, MYO16, MYO18A, MYO18B, MYO19, MYO1A, MYO1B, MYO1C, MYO1D, MYO1E, MYO1F, MYO1G, MYO1H, MYO3A, MYO3B, MYO5A, MYO5B, MYO5C, MYO6, MYO7A, MYO7B, MYO9A, MYO9B, MYOC, MYOCD, MYOCOS, MYOD1, MYOF, MYOG, MYOM1, MYOM2, MYOM3, MYORG, MYOT
MYOZ1, MYOZ2, MYOZ3, MYPN, MYPOP, MYRF, MYRFL, MYRIP, MYSM1, MYT1, MYT1L, MYZAP, MZB1, MZF1, MZT1, MZT2A, MZT2B, Mgu, N4BP1, N4BP2, N4BP2L1, N4BP2L2, N4BP3, NAA10, NAA11, NAA15, NAA16, NAA20, NAA25, NAA30, NAA35, NAA38, NAA40, NAA50, NAA60, NAA80, NAAA, NAALAD2, NAALADL1, NAALADL2, NAB1, NAB2, NABP1, NABP2, NACA, NACA2, NACA4P, NACAD, NACC1, NACC2
NADK, NADK2, NADSYN1, NAE1, NAF1, NAGA, NAGK, NAGLU, NAGPA, NAGS, NAIF1, NAIP, NALCN, NALF1, NALF2, NAMPT, NANOG, NANOGNB, NANOGP1, NANOGP8, NANOS1, NANOS2, NANOS3, NANP, NANS, NAP1L1, NAP1L2, NAP1L3, NAP1L4, NAP1L5, NAP1L6P, NAPA, NAPB, NAPEPLD, NAPG, NAPRT, NAPSA, NARF, NARS1, NARS2, NASP, NAT1, NAT10, NAT14, NAT16, NAT2, NAT8, NAT8B, NAT8L, NAT9
NATD1, NAV1, NAV2, NAV3, NAXD, NAXE, NBAS, NBDY, NBEA, NBEAL1, NBEAL2, NBEAP1, NBL1, NBN, NBPF1, NBPF10, NBPF11, NBPF12, NBPF14, NBPF15, NBPF19, NBPF20, NBPF26, NBPF3, NBPF4, NBPF5P, NBPF6, NBPF7P, NBPF8, NBPF9, NBR1, NCALD, NCAM1, NCAM2, NCAN, NCAPD2, NCAPD3, NCAPG, NCAPG2, NCAPH, NCAPH2, NCBP1, NCBP2, NCBP2AS2, NCBP2L, NCBP3, NCCRP1, NCDN, NCEH1, NCF1
NCF1B, NCF1C, NCF2, NCF4, NCK1, NCK2, NCKAP1, NCKAP1L, NCKAP5, NCKAP5L, NCKIPSD, NCL, NCLN, NCMAP, NCOA1, NCOA2, NCOA3, NCOA4, NCOA5, NCOA6, NCOA7, NCOR1, NCOR1P1, NCOR2, NCR1, NCR2, NCR3, NCR3LG1, NCS1, NCSTN, NDC1, NDC80, NDE1, NDEL1, NDFIP1, NDFIP2, NDN, NDNF, NDOR1, NDP, NDRG1, NDRG2, NDRG3, NDRG4, NDST1, NDST2, NDST3, NDST4, NDUFA1, NDUFA10
NDUFA11, NDUFA12, NDUFA13, NDUFA2, NDUFA3, NDUFA4, NDUFA4L2, NDUFA5, NDUFA6, NDUFA7, NDUFA8, NDUFA9, NDUFAB1, NDUFAF1, NDUFAF2, NDUFAF3, NDUFAF4, NDUFAF5, NDUFAF6, NDUFAF7, NDUFAF8, NDUFB1, NDUFB10, NDUFB11, NDUFB2, NDUFB3, NDUFB4, NDUFB5, NDUFB6, NDUFB7, NDUFB8, NDUFB9, NDUFC1, NDUFC2, NDUFC2-KCTD14, NDUFS1, NDUFS2, NDUFS3, NDUFS4, NDUFS5, NDUFS6, NDUFS7, NDUFS8, NDUFV1, NDUFV1-DT, NDUFV2, NDUFV3, NEB, NEBL, NECAB1
NECAB2, NECAB3, NECAP1, NECAP2, NECTIN1, NECTIN2, NECTIN3, NECTIN3-AS1, NECTIN4, NEDD1, NEDD4, NEDD4L, NEDD8, NEDD9, NEFH, NEFL, NEFM, NEGR1, NEIL1, NEIL2, NEIL3, NEK1, NEK10, NEK11, NEK2, NEK3, NEK4, NEK5, NEK6, NEK7, NEK8, NEK9, NELFA, NELFB, NELFCD, NELFE, NELL1, NELL2, NEMF, NEMP1, NEMP2, NENF, NEO1, NEPRO, NES, NET1, NETO1, NETO2, NEU1, NEU2
NEU3, NEU4, NEURL1, NEURL1B, NEURL2, NEURL3, NEURL4, NEUROD1, NEUROD2, NEUROD4, NEUROD6, NEUROG1, NEUROG2, NEUROG3, NEXMIF, NEXN, NEXN-AS1, NF1, NF2, NFAM1, NFASC, NFAT5, NFATC1, NFATC2, NFATC2IP, NFATC3, NFATC4, NFE2, NFE2L1, NFE2L2, NFE2L3, NFE4, NFIA, NFIB, NFIC, NFIL3, NFILZ, NFIX, NFKB1, NFKB2, NFKBIA, NFKBIB, NFKBID, NFKBIE, NFKBIL1, NFKBIZ, NFRKB, NFS1, NFU1, NFX1
NFXL1, NFYA, NFYB, NFYC, NGB, NGDN, NGEF, NGF, NGFR, NGLY1, NGRN, NHEJ1, NHERF1, NHERF2, NHERF4, NHLH1, NHLH2, NHLRC1, NHLRC2, NHLRC3, NHLRC4, NHP2, NHS, NHSL1, NHSL2, NHSL3, NIBAN1, NIBAN2, NIBAN3, NICN1, NICOL1, NID1, NID2, NIF3L1, NIFK, NIM1K, NIN, NINJ1, NINJ2, NINL, NIP7, NIPA1, NIPA2, NIPAL1, NIPAL2, NIPAL3, NIPAL4, NIPBL, NIPSNAP1, NIPSNAP2
NIPSNAP3A, NIPSNAP3B, NISCH, NIT1, NIT2, NKAIN1, NKAIN2, NKAIN3, NKAIN4, NKAP, NKAPD1, NKAPL, NKAPP1, NKD1, NKD2, NKG7, NKIRAS1, NKIRAS2, NKPD1, NKRF, NKTR, NKX1-1, NKX1-2, NKX2-1, NKX2-2, NKX2-3, NKX2-4, NKX2-5, NKX2-6, NKX2-8, NKX3-1, NKX3-2, NKX6-1, NKX6-2, NKX6-3, NLE1, NLGN1, NLGN2, NLGN3, NLGN4X, NLGN4Y, NLK, NLN, NLRC3, NLRC4, NLRC5, NLRP1, NLRP10, NLRP11, NLRP12
NLRP13, NLRP14, NLRP2, NLRP2B, NLRP3, NLRP4, NLRP5, NLRP6, NLRP7, NLRP8, NLRP9, NLRX1, NMB, NMBR, NMD3, NME1, NME2, NME2P1, NME3, NME4, NME5, NME6, NME7, NME8, NME9, NMES1, NMI, NMNAT1, NMNAT2, NMNAT3, NMRAL1, NMRK1, NMRK2, NMS, NMT1, NMT2, NMU, NMUR1, NMUR2, NNAT, NNMT, NNT, NOA1, NOB1, NOBOX, NOC2L, NOC3L, NOC4L, NOCT, NOD1
NOD2, NODAL, NOG, NOL10, NOL11, NOL12, NOL3, NOL4, NOL4L, NOL6, NOL7, NOL8, NOL9, NOLC1, NOM1, NOMO1, NOMO2, NOMO3, NONO, NOP10, NOP14, NOP16, NOP2, NOP53, NOP56, NOP58, NOP9, NOPCHAP1, NOS1, NOS1AP, NOS2, NOS3, NOSIP, NOSTRIN, NOTCH1, NOTCH2, NOTCH2NLA, NOTCH2NLB, NOTCH2NLC, NOTCH2NLR, NOTCH3, NOTCH4, NOTO, NOTUM, NOVA1, NOVA2, NOX1, NOX3, NOX4, NOX5
NOXA1, NOXO1, NOXRED1, NPAP1, NPAS1, NPAS2, NPAS3, NPAS4, NPAT, NPB, NPBWR1, NPBWR2, NPC1, NPC1L1, NPC2, NPDC1, NPEPL1, NPEPPS, NPEPPSL1, NPFF, NPFFR1, NPFFR2, NPHP1, NPHP3, NPHP4, NPHS1, NPHS2, NPIPA1, NPIPA2, NPIPA3, NPIPA5, NPIPA6, NPIPA7, NPIPA8, NPIPA9, NPIPB11, NPIPB12, NPIPB13, NPIPB15, NPIPB2, NPIPB3, NPIPB4, NPIPB5, NPIPB6, NPIPB7, NPIPB8, NPIPB9, NPL, NPLOC4, NPM1
NPM2, NPM3, NPNT, NPPA, NPPB, NPPC, NPR1, NPR2, NPR3, NPRL2, NPRL3, NPS, NPSR1, NPTN, NPTX1, NPTX2, NPTXR, NPVF, NPW, NPY, NPY1R, NPY2R, NPY4R, NPY4R2, NPY5R, NPY6R, NQO1, NQO2, NR0B1, NR0B2, NR1D1, NR1D2, NR1H2, NR1H3, NR1H4, NR1I2, NR1I3, NR2C1, NR2C2, NR2C2AP, NR2E1, NR2E3, NR2F1, NR2F2, NR2F6, NR3C1, NR3C2, NR4A1, NR4A2, NR4A3
NR5A1, NR5A2, NR6A1, NRAC, NRAP, NRARP, NRAS, NRBF2, NRBP1, NRBP2, NRCAM, NRDC, NRDE2, NREP, NRF1, NRG1, NRG2, NRG3, NRG4, NRGN, NRIP1, NRIP2, NRIP3, NRK, NRL, NRM, NRN1, NRN1L, NRP1, NRP2, NRROS, NRSN1, NRSN2, NRTN, NRXN1, NRXN2, NRXN3, NSA2, NSD1, NSD2, NSD3, NSDHL, NSF, NSFL1C, NSG1, NSG2, NSL1, NSMAF, NSMCE1, NSMCE2
NSMCE3, NSMCE4A, NSMF, NSRP1, NSUN2, NSUN3, NSUN4, NSUN5, NSUN5P1, NSUN5P2, NSUN6, NSUN7, NT5C, NT5C1A, NT5C1B, NT5C2, NT5C3A, NT5C3B, NT5DC1, NT5DC2, NT5DC3, NT5DC4, NT5E, NT5M, NTAN1, NTAQ1, NTF3, NTF4, NTHL1, NTM, NTM-AS1, NTMT1, NTMT2, NTN1, NTN3, NTN4, NTN5, NTNG1, NTNG2, NTPCR, NTRK1, NTRK2, NTRK3, NTS, NTSR1, NTSR2, NUAK1, NUAK2, NUB1, NUBP1
NUBP2, NUBPL, NUCB1, NUCB2, NUCKS1, NUDC, NUDCD1, NUDCD2, NUDCD3, NUDT1, NUDT10, NUDT11, NUDT12, NUDT13, NUDT14, NUDT15, NUDT16, NUDT16L1, NUDT17, NUDT18, NUDT19, NUDT2, NUDT21, NUDT22, NUDT3, NUDT4, NUDT4B, NUDT5, NUDT6, NUDT7, NUDT8, NUDT9, NUF2, NUFIP1, NUFIP2, NUGGC, NUMA1, NUMB, NUMBL, NUP107, NUP133, NUP153, NUP155, NUP160, NUP188, NUP205, NUP210, NUP210L, NUP214, NUP35
NUP37, NUP42, NUP43, NUP50, NUP54, NUP58, NUP62, NUP62CL, NUP85, NUP88, NUP93, NUP98, NUPR1, NUPR2, NUS1, NUSAP1, NUTF2, NUTM1, NUTM2A, NUTM2B, NUTM2D, NUTM2E, NUTM2F, NUTM2G, NVL, NWD1, NWD2, NXF1, NXF2B, NXF3, NXF5, NXN, NXNL1, NXNL2, NXPE1, NXPE2, NXPE3, NXPE4, NXPH1, NXPH2, NXPH3, NXPH4, NXT1, NXT2, NYAP1, NYAP2, NYNRIN, NYX, O00370, OAF
OARD1, OAS1, OAS2, OAS3, OASL, OAT, OAZ1, OAZ2, OAZ3, OBI1, OBP2A, OBP2B, OBSCN, OBSCN-AS1, OBSL1, OC90, OCA2, OCC1, OCEL1, OCIAD1, OCIAD2, OCLN, OCM, OCM2, OCR1, OCRL, OCSTAMP, ODAD1, ODAD2, ODAD3, ODAD4, ODAM, ODAPH, ODC1, ODF1, ODF2, ODF2L, ODF4, ODR4, OFCC1, OFD1, OGA, OGDH, OGDHL, OGFOD1, OGFOD2, OGFOD3, OGFR, OGFRL1, OGG1
OGN, OGT, OIP5, OIT3, OLA1, OLAH, OLFM1, OLFM2, OLFM3, OLFM4, OLFML1, OLFML2A, OLFML2B, OLFML3, OLIG1, OLIG2, OLIG3, OLR1, OMA1, OMD, OMG, OMP, ONECUT1, ONECUT2, ONECUT3, OOEP, OOSP1, OOSP2, OOSP3, OOSP4A, OOSP4B, OPA1, OPA3, OPALIN, OPCML, OPHN1, OPLAH, OPN1LW, OPN1MW, OPN1MW2, OPN1MW3, OPN1SW, OPN3, OPN4, OPN5, OPRD1, OPRK1, OPRL1, OPRM1, OPRPN
OPTC, OPTN, OR10A2, OR10A3, OR10A4, OR10A5, OR10A6, OR10A7, OR10AC1, OR10AD1, OR10AG1, OR10C1, OR10D3, OR10D4P, OR10G2, OR10G3, OR10G4, OR10G6, OR10G7, OR10G8, OR10G9, OR10H1, OR10H2, OR10H3, OR10H4, OR10H5, OR10J1, OR10J3, OR10J4, OR10J5, OR10J6P, OR10K1, OR10K2, OR10P1, OR10Q1, OR10R2, OR10S1, OR10T2, OR10V1, OR10W1, OR10X1, OR10Z1, OR11A1, OR11G2, OR11H1, OR11H12, OR11H2, OR11H4, OR11H6, OR11H7
OR11L1, OR12D1, OR12D2, OR12D3, OR13A1, OR13C2, OR13C3, OR13C4, OR13C5, OR13C6P, OR13C7, OR13C8, OR13C9, OR13D1, OR13F1, OR13G1, OR13H1, OR13J1, OR14A16, OR14A2, OR14C36, OR14I1, OR14J1, OR14K1, OR14L1, OR1A1, OR1A2, OR1B1, OR1C1, OR1D2, OR1D4, OR1D5, OR1E1, OR1E2, OR1E3, OR1F1, OR1F12P, OR1F2P, OR1G1, OR1I1, OR1J1, OR1J2, OR1J4, OR1K1, OR1L1, OR1L3, OR1L4, OR1L6, OR1L8, OR1M1
OR1N1, OR1N2, OR1P1, OR1Q1, OR1S1, OR1S2, OR2A1, OR2A12, OR2A14, OR2A2, OR2A25, OR2A4, OR2A5, OR2A7, OR2AE1, OR2AG1, OR2AG2, OR2AJ1, OR2AK2, OR2AP1, OR2AT4, OR2B11, OR2B2, OR2B3, OR2B6, OR2B8, OR2C1, OR2C3, OR2D2, OR2D3, OR2F1, OR2F2, OR2G2, OR2G3, OR2G6, OR2H1, OR2H2, OR2I1, OR2J1, OR2J2, OR2J3, OR2K2, OR2L13, OR2L2, OR2L3, OR2L5, OR2L8, OR2M2, OR2M3, OR2M4
OR2M5, OR2M7, OR2S2, OR2T1, OR2T10, OR2T11, OR2T12, OR2T2, OR2T27, OR2T29, OR2T3, OR2T33, OR2T34, OR2T35, OR2T4, OR2T5, OR2T6, OR2T7, OR2T8, OR2V1, OR2V2, OR2W1, OR2W3, OR2W5P, OR2W6P, OR2Y1, OR2Z1, OR3A1, OR3A2, OR3A3, OR3A4P, OR4A15, OR4A16, OR4A47, OR4A4P, OR4A5, OR4A8, OR4B1, OR4C11, OR4C12, OR4C13, OR4C15, OR4C16, OR4C3, OR4C45, OR4C46, OR4C5, OR4C6, OR4D1, OR4D10
OR4D11, OR4D2, OR4D5, OR4D6, OR4D9, OR4E1, OR4E2, OR4F15, OR4F17, OR4F21, OR4F3, OR4F4, OR4F5, OR4F6, OR4K1, OR4K13, OR4K14, OR4K15, OR4K17, OR4K2, OR4K3, OR4K5, OR4L1, OR4M1, OR4M2, OR4M2B, OR4N2, OR4N4, OR4N4C, OR4N5, OR4P4, OR4Q2, OR4Q3, OR4S1, OR4S2, OR4X1, OR4X2, OR51A2, OR51A4, OR51A7, OR51B2, OR51B4, OR51B5, OR51B6, OR51C1, OR51D1, OR51E1, OR51E2, OR51F1, OR51F2
OR51G1, OR51G2, OR51H1, OR51I1, OR51I2, OR51J1, OR51L1, OR51M1, OR51Q1, OR51S1, OR51T1, OR51V1, OR52A1, OR52A4P, OR52A5, OR52B2, OR52B4, OR52B6, OR52D1, OR52E1, OR52E2, OR52E4, OR52E5, OR52E6, OR52E8, OR52H1, OR52I1, OR52I2, OR52J3, OR52K1, OR52K2, OR52L1, OR52L2P, OR52M1, OR52N1, OR52N2, OR52N4, OR52N5, OR52P1, OR52R1, OR52W1, OR52Z1P, OR56A1, OR56A3, OR56A4, OR56A5, OR56B1, OR56B2, OR56B4, OR5A1
OR5A2, OR5AC1, OR5AC2, OR5AK2, OR5AK3P, OR5AL1, OR5AN1, OR5AP2, OR5AR1, OR5AS1, OR5AU1, OR5B12, OR5B17, OR5B2, OR5B21, OR5B3, OR5BS1, OR5C1, OR5D13, OR5D14, OR5D16, OR5D18, OR5F1, OR5G3, OR5H1, OR5H14, OR5H15, OR5H2, OR5H6, OR5H8, OR5I1, OR5J2, OR5K1, OR5K2, OR5K3, OR5K4, OR5L1, OR5L2, OR5M1, OR5M10, OR5M11, OR5M3, OR5M8, OR5M9, OR5P2, OR5P3, OR5T1, OR5T2, OR5T3, OR5V1
OR5W2, OR6A2, OR6B1, OR6B2, OR6B3, OR6C1, OR6C2, OR6C3, OR6C4, OR6C6, OR6C65, OR6C68, OR6C70, OR6C74, OR6C75, OR6C76, OR6F1, OR6J1, OR6K2, OR6K3, OR6K6, OR6M1, OR6N1, OR6N2, OR6P1, OR6Q1, OR6S1, OR6T1, OR6V1, OR6X1, OR6Y1, OR7A10, OR7A17, OR7A2P, OR7A5, OR7C1, OR7C2, OR7D2, OR7D4, OR7E24, OR7G1, OR7G2, OR7G3, OR8A1, OR8B12, OR8B2, OR8B3, OR8B4, OR8B8, OR8D1
OR8D2, OR8D4, OR8G1, OR8G2P, OR8G3, OR8G5, OR8H1, OR8H2, OR8H3, OR8I2, OR8J1, OR8J2, OR8J3, OR8K1, OR8K3, OR8K5, OR8S1, OR8U1, OR8U3, OR8U8, OR8U9, OR9A1P, OR9A2, OR9A4, OR9G1, OR9G4, OR9G9, OR9H1, OR9I1, OR9K2, OR9Q1, OR9Q2, ORAI1, ORAI2, ORAI3, ORC1, ORC2, ORC3, ORC4, ORC5, ORC6, ORM1, ORM2, ORMDL1, ORMDL2, ORMDL3, OS9, OSBP, OSBP2, OSBPL10
OSBPL11, OSBPL1A, OSBPL2, OSBPL3, OSBPL5, OSBPL6, OSBPL7, OSBPL8, OSBPL9, OSCAR, OSCP1, OSER1, OSGEP, OSGEPL1, OSGIN1, OSGIN2, OSM, OSMR, OSR1, OSR2, OST4, OSTC, OSTF1, OSTM1, OSTN, OTC, OTOA, OTOF, OTOG, OTOGL, OTOL1, OTOP1, OTOP2, OTOP3, OTOR, OTOS, OTP, OTUB1, OTUB2, OTUD1, OTUD3, OTUD4, OTUD5, OTUD6A, OTUD6B, OTUD7A, OTUD7B, OTULIN, OTULINL, OTX1
OTX2, OVCA2, OVCH1, OVCH2, OVGP1, OVOL1, OVOL2, OVOL3, OVOS1, OXA1L, OXCT1, OXCT2, OXER1, OXGR1, OXLD1, OXNAD1, OXR1, OXSM, OXSR1, OXT, OXTR, P09565, P0C879, P0C880, P0DMU3, P2RX1, P2RX2, P2RX3, P2RX4, P2RX5, P2RX6, P2RX7, P2RY1, P2RY10, P2RY11, P2RY12, P2RY13, P2RY14, P2RY2, P2RY4, P2RY6, P2RY8, P3H1, P3H2, P3H3, P3H4, P3R3URF, P4HA1, P4HA2, P4HA3
P4HB, P4HTM, PA2G4, PAAF1, PAAT, PABIR1, PABIR2, PABIR3, PABPC1, PABPC1L, PABPC1L2A, PABPC3, PABPC4, PABPC4L, PABPC5, PABPN1, PABPN1L, PACC1, PACRG, PACRGL, PACS1, PACS2, PACSIN1, PACSIN2, PACSIN3, PADI1, PADI2, PADI3, PADI4, PADI6, PAEP, PAF1, PAFAH1B1, PAFAH1B2, PAFAH1B3, PAFAH2, PAG1, PAGE1, PAGE2, PAGE2B, PAGE3, PAGE4, PAGE5, PAGR1, PAH, PAICS, PAIP1, PAIP2, PAIP2B, PAK1
PAK1IP1, PAK2, PAK3, PAK4, PAK5, PAK6, PAK6-AS1, PALB2, PALD1, PALLD, PALM, PALM2AKAP2, PALM3, PALMD, PALS1, PALS2, PAM, PAM16, PAMR1, PAN2, PAN3, PANK1, PANK2, PANK3, PANK4, PANO1, PANX1, PANX2, PANX3, PAOX, PAPLN, PAPOLA, PAPOLB, PAPOLG, PAPPA, PAPPA-AS1, PAPPA2, PAPSS1, PAPSS2, PAQR3, PAQR4, PAQR5, PAQR6, PAQR7, PAQR8, PAQR9, PARD3, PARD3B, PARD6A, PARD6B
PARD6G, PARG, PARK7, PARL, PARM1, PARN, PARP1, PARP10, PARP11, PARP12, PARP14, PARP15, PARP16, PARP2, PARP3, PARP4, PARP6, PARP8, PARP9, PARPBP, PARS2, PARVA, PARVB, PARVG, PASD1, PASK, PATE1, PATE2, PATE3, PATE4, PATJ, PATL1, PATL2, PATZ1, PAWR, PAX1, PAX2, PAX3, PAX4, PAX5, PAX6, PAX7, PAX8, PAX9, PAXBP1, PAXIP1, PAXX, PBDC1, PBK, PBLD
PBOV1, PBRM1, PBX1, PBX2, PBX3, PBX4, PBXIP1, PC, PCARE, PCBD1, PCBD2, PCBP1, PCBP2, PCBP3, PCBP4, PCCA, PCCB, PCDH1, PCDH10, PCDH11X, PCDH11Y, PCDH12, PCDH15, PCDH17, PCDH18, PCDH19, PCDH20, PCDH7, PCDH8, PCDH9, PCDHA1, PCDHA10, PCDHA11, PCDHA12, PCDHA13, PCDHA2, PCDHA3, PCDHA4, PCDHA5, PCDHA6, PCDHA7, PCDHA8, PCDHA9, PCDHAC1, PCDHAC2, PCDHB1, PCDHB10, PCDHB11, PCDHB12, PCDHB13
PCDHB14, PCDHB15, PCDHB16, PCDHB18P, PCDHB2, PCDHB3, PCDHB4, PCDHB5, PCDHB6, PCDHB7, PCDHB8, PCDHB9, PCDHGA1, PCDHGA10, PCDHGA11, PCDHGA12, PCDHGA2, PCDHGA3, PCDHGA4, PCDHGA5, PCDHGA6, PCDHGA7, PCDHGA8, PCDHGA9, PCDHGB1, PCDHGB2, PCDHGB3, PCDHGB4, PCDHGB5, PCDHGB6, PCDHGB7, PCDHGC3, PCDHGC4, PCDHGC5, PCED1A, PCED1B, PCF11, PCGF1, PCGF2, PCGF3, PCGF5, PCGF6, PCID2, PCIF1, PCK1, PCK2, PCLAF, PCLO, PCM1, PCMT1
PCMTD1, PCMTD2, PCNA, PCNP, PCNT, PCNX1, PCNX2, PCNX3, PCNX4, PCOLCE, PCOLCE2, PCOTH, PCP2, PCP4, PCP4L1, PCSK1, PCSK1N, PCSK2, PCSK4, PCSK5, PCSK6, PCSK7, PCSK9, PCTP, PCYOX1, PCYOX1L, PCYT1A, PCYT1B, PCYT2, PDAP1, PDC, PDCD1, PDCD10, PDCD11, PDCD1LG2, PDCD2, PDCD2L, PDCD4, PDCD5, PDCD6, PDCD6IP, PDCD7, PDCL, PDCL2, PDCL3, PDE10A, PDE11A, PDE12, PDE1A, PDE1B
PDE1C, PDE2A, PDE3A, PDE3B, PDE4A, PDE4B, PDE4C, PDE4D, PDE4DIP, PDE5A, PDE6A, PDE6B, PDE6C, PDE6D, PDE6G, PDE6H, PDE7A, PDE7B, PDE8A, PDE8B, PDE9A, PDF, PDGFA, PDGFB, PDGFC, PDGFD, PDGFRA, PDGFRB, PDGFRL, PDHA1, PDHA2, PDHB, PDHX, PDIA2, PDIA3, PDIA4, PDIA5, PDIA6, PDIK1L, PDILT, PDK1, PDK2, PDK3, PDK4, PDLIM1, PDLIM2, PDLIM3, PDLIM4, PDLIM5, PDLIM7
PDP1, PDP2, PDPK1, PDPK2P, PDPN, PDPR, PDRG1, PDS5A, PDS5B, PDSS1, PDSS2, PDX1, PDXDC1, PDXDC2P, PDXK, PDXP, PDYN, PDZD11, PDZD2, PDZD4, PDZD7, PDZD8, PDZD9, PDZK1, PDZK1IP1, PDZK1P1, PDZRN3, PDZRN4, PEA15, PEAK1, PEAK3, PEAR1, PEBP1, PEBP4, PECAM1, PECR, PEDS1, PEF1, PEG10, PEG3, PELI1, PELI2, PELI3, PELO, PELP1, PEMT, PENK, PEPD, PER1, PER2
PER3, PERCC1, PERM1, PERP, PES1, PET100, PET117, PEX1, PEX10, PEX11A, PEX11B, PEX11G, PEX12, PEX13, PEX14, PEX16, PEX19, PEX2, PEX26, PEX3, PEX39, PEX5, PEX5L, PEX6, PEX7, PF4, PF4V1, PFAS, PFDN1, PFDN2, PFDN4, PFDN5, PFDN6, PFKFB1, PFKFB2, PFKFB3, PFKFB4, PFKL, PFKM, PFKP, PFN1, PFN2, PFN3, PFN4, PGA3, PGA4, PGA5, PGAM1, PGAM2, PGAM4
PGAM5, PGAP1, PGAP2, PGAP3, PGAP4, PGAP6, PGBD1, PGBD2, PGBD3, PGBD4, PGBD5, PGC, PGCKA1, PGD, PGF, PGGHG, PGGT1B, PGK1, PGK2, PGLS, PGLYRP1, PGLYRP2, PGLYRP3, PGLYRP4, PGM1, PGM2, PGM2L1, PGM3, PGM5, PGP, PGPEP1, PGPEP1L, PGR, PGRMC1, PGRMC2, PGS1, PHACTR1, PHACTR2, PHACTR3, PHACTR4, PHAF1, PHAX, PHB1, PHB2, PHC1, PHC2, PHC3, PHETA1, PHETA2, PHEX
PHF1, PHF10, PHF11, PHF12, PHF13, PHF14, PHF19, PHF2, PHF20, PHF20L1, PHF21A, PHF21B, PHF23, PHF24, PHF3, PHF5A, PHF6, PHF7, PHF8, PHGDH, PHGR1, PHIP, PHKA1, PHKA2, PHKB, PHKG1, PHKG2, PHLDA1, PHLDA2, PHLDA3, PHLDB1, PHLDB2, PHLDB3, PHLPP1, PHLPP2, PHOSPHO1, PHOSPHO2, PHOX2A, PHOX2B, PHPT1, PHRF1, PHTF1, PHTF2, PHYH, PHYHD1, PHYHIP, PHYHIPL, PHYKPL, PI15, PI16
PI3, PI4K2A, PI4K2B, PI4KA, PI4KAP1, PI4KAP2, PI4KB, PIANP, PIAS1, PIAS2, PIAS3, PIAS4, PIBF1, PICALM, PICK1, PID1, PIDD1, PIERCE1, PIERCE2, PIEZO1, PIEZO2, PIF1, PIGA, PIGB, PIGBOS1, PIGC, PIGF, PIGG, PIGH, PIGK, PIGL, PIGM, PIGN, PIGO, PIGP, PIGQ, PIGR, PIGS, PIGT, PIGU, PIGV, PIGW, PIGX, PIGY, PIGZ, PIH1D1, PIH1D2, PIK3AP1, PIK3C2A, PIK3C2B
PIK3C2G, PIK3C3, PIK3CA, PIK3CB, PIK3CD, PIK3CD-AS1, PIK3CG, PIK3IP1, PIK3R1, PIK3R2, PIK3R3, PIK3R4, PIK3R5, PIK3R6, PIKFYVE, PILRA, PILRB, PIM1, PIM2, PIM3, PIMREG, PIN1, PIN1P1, PIN4, PINK1, PINLYP, PINX1, PIP, PIP4K2A, PIP4K2B, PIP4K2C, PIP4P1, PIP4P2, PIP5K1A, PIP5K1B, PIP5K1C, PIP5KL1, PIPOX, PIPSL, PIR, PIRT, PISD, PITHD1, PITPNA, PITPNB, PITPNC1, PITPNM1, PITPNM2, PITPNM3, PITRM1
PITX1, PITX2, PITX3, PIWIL1, PIWIL2, PIWIL3, PIWIL4, PJA1, PJA2, PJVK, PKD1, PKD1L1, PKD1L1-AS1, PKD1L2, PKD1L3, PKD2, PKD2L1, PKD2L2, PKDCC, PKDREJ, PKHD1, PKHD1L1, PKIA, PKIB, PKIG, PKLR, PKM, PKMYT1, PKN1, PKN2, PKN3, PKNOX1, PKNOX2, PKP1, PKP2, PKP3, PKP4, PLA1A, PLA2G10, PLA2G12A, PLA2G12B, PLA2G15, PLA2G1B, PLA2G2A, PLA2G2C, PLA2G2D, PLA2G2E, PLA2G2F, PLA2G3, PLA2G4A
PLA2G4B, PLA2G4C, PLA2G4D, PLA2G4E, PLA2G4F, PLA2G5, PLA2G6, PLA2G7, PLA2R1, PLAA, PLAAT1, PLAAT2, PLAAT3, PLAAT4, PLAAT5, PLAC1, PLAC4, PLAC8, PLAC8L1, PLAC9, PLAG1, PLAGL1, PLAGL2, PLAT, PLAU, PLAUR, PLB1, PLBD1, PLBD2, PLCB1, PLCB2, PLCB3, PLCB4, PLCD1, PLCD3, PLCD4, PLCE1, PLCG1, PLCG2, PLCH1, PLCH2, PLCL1, PLCL2, PLCXD1, PLCXD2, PLCXD3, PLCZ1, PLD1, PLD2, PLD3
PLD4, PLD5, PLD6, PLEC, PLEK, PLEK2, PLEKHA1, PLEKHA2, PLEKHA3, PLEKHA4, PLEKHA5, PLEKHA6, PLEKHA7, PLEKHA8, PLEKHA8P1, PLEKHB1, PLEKHB2, PLEKHD1, PLEKHF1, PLEKHF2, PLEKHG1, PLEKHG2, PLEKHG3, PLEKHG4, PLEKHG4B, PLEKHG5, PLEKHG6, PLEKHG7, PLEKHH1, PLEKHH2, PLEKHH3, PLEKHJ1, PLEKHM1, PLEKHM2, PLEKHM3, PLEKHN1, PLEKHO1, PLEKHO2, PLEKHS1, PLET1, PLG, PLGLA, PLGLB1, PLGRKT, PLIN1, PLIN2, PLIN3, PLIN4, PLIN5, PLK1
PLK2, PLK3, PLK4, PLK5, PLLP, PLN, PLOD1, PLOD2, PLOD3, PLP1, PLP2, PLPBP, PLPP1, PLPP2, PLPP3, PLPP4, PLPP5, PLPP6, PLPP7, PLPPR1, PLPPR2, PLPPR3, PLPPR4, PLPPR5, PLRG1, PLS1, PLS3, PLSCR1, PLSCR2, PLSCR3, PLSCR4, PLSCR5, PLTP, PLVAP, PLXDC1, PLXDC2, PLXNA1, PLXNA2, PLXNA3, PLXNA4, PLXNB1, PLXNB2, PLXNB3, PLXNC1, PLXND1, PM20D1, PM20D2, PMAIP1, PMCH, PMCHL1
PMCHL2, PMEL, PMEPA1, PMF1, PMFBP1, PMIS2, PML, PMM1, PMM2, PMP2, PMP22, PMPCA, PMPCB, PMS1, PMS2, PMS2CL, PMS2P1, PMS2P11, PMS2P2, PMS2P3, PMS2P5, PMVK, PNCK, PNISR, PNKD, PNKP, PNLDC1, PNLIP, PNLIPRP1, PNLIPRP2, PNLIPRP3, PNMA1, PNMA2, PNMA3, PNMA5, PNMA6A, PNMA6E, PNMA6F, PNMA8A, PNMA8B, PNMA8C, PNMT, PNN, PNO1, PNOC, PNP, PNPLA1, PNPLA2, PNPLA3, PNPLA4
PNPLA5, PNPLA6, PNPLA7, PNPLA8, PNPO, PNPT1, PNRC1, PNRC2, POC1A, POC1B, POC5, PODN, PODNL1, PODXL, PODXL2, POF1B, POFUT1, POFUT2, POGK, POGLUT1, POGLUT2, POGLUT3, POGZ, POLA1, POLA2, POLB, POLD1, POLD2, POLD3, POLD4, POLDIP2, POLDIP3, POLE, POLE2, POLE3, POLE4, POLG, POLG2, POLGARF, POLH, POLI, POLK, POLL, POLM, POLN, POLQ, POLR1A, POLR1B, POLR1C, POLR1D
POLR1E, POLR1F, POLR1G, POLR1H, POLR2A, POLR2B, POLR2C, POLR2D, POLR2E, POLR2F, POLR2G, POLR2H, POLR2I, POLR2J, POLR2J2, POLR2J3, POLR2K, POLR2L, POLR2M, POLR3A, POLR3B, POLR3C, POLR3D, POLR3E, POLR3F, POLR3G, POLR3GL, POLR3H, POLR3K, POLRMT, POM121, POM121B, POM121C, POM121L12, POM121L1P, POM121L2, POMC, POMGNT1, POMGNT2, POMK, POMP, POMT1, POMT2, POMZP3, PON1, PON2, PON3, POP1, POP4, POP5
POP7, POPDC1, POPDC1-AS1, POPDC2, POPDC3, POR, PORCN, POSTN, POT1, POTEA, POTEB, POTEB2, POTEB3, POTEC, POTED, POTEE, POTEF, POTEG, POTEH, POTEI, POTEJ, POTEKP, POTEM, POU1F1, POU2AF1, POU2AF2, POU2AF3, POU2F1, POU2F2, POU2F3, POU3F1, POU3F2, POU3F3, POU3F4, POU4F1, POU4F2, POU4F3, POU5F1, POU5F1B, POU5F2, POU6F1, POU6F2, PP2D1, PPA1, PPA2, PPAN, PPARA, PPARD, PPARG, PPARGC1A
PPARGC1B, PPAT, PPBP, PPCDC, PPCS, PPDPF, PPDPFL, PPEF1, PPEF2, PPFIA1, PPFIA2, PPFIA3, PPFIA4, PPFIBP1, PPFIBP2, PPHLN1, PPIA, PPIAL4A, PPIAL4C, PPIAL4D, PPIAL4E, PPIAL4F, PPIAL4G, PPIAL4H, PPIB, PPIC, PPID, PPIE, PPIF, PPIG, PPIH, PPIL1, PPIL2, PPIL3, PPIL4, PPIL6, PPIP5K1, PPIP5K2, PPL, PPM1A, PPM1B, PPM1D, PPM1E, PPM1F, PPM1G, PPM1H, PPM1J, PPM1K, PPM1L, PPM1M
PPM1N, PPME1, PPOX, PPP1CA, PPP1CB, PPP1CC, PPP1R10, PPP1R11, PPP1R12A, PPP1R12B, PPP1R12C, PPP1R13B, PPP1R13L, PPP1R14A, PPP1R14B, PPP1R14C, PPP1R14D, PPP1R15A, PPP1R15B, PPP1R16A, PPP1R16B, PPP1R17, PPP1R18, PPP1R1A, PPP1R1B, PPP1R1C, PPP1R2, PPP1R21, PPP1R26, PPP1R27, PPP1R2B, PPP1R2C, PPP1R2P1, PPP1R35, PPP1R36, PPP1R37, PPP1R3A, PPP1R3B, PPP1R3C, PPP1R3D, PPP1R3E, PPP1R3F, PPP1R3G, PPP1R42, PPP1R7, PPP1R8, PPP1R9A, PPP1R9B, PPP2CA, PPP2CB
PPP2R1A, PPP2R1B, PPP2R2A, PPP2R2B, PPP2R2C, PPP2R2D, PPP2R3A, PPP2R3B, PPP2R3C, PPP2R5A, PPP2R5B, PPP2R5C, PPP2R5D, PPP2R5E, PPP3CA, PPP3CB, PPP3CC, PPP3R1, PPP3R2, PPP4C, PPP4R1, PPP4R1L, PPP4R2, PPP4R3A, PPP4R3B, PPP4R3C, PPP4R4, PPP5C, PPP6C, PPP6R1, PPP6R2, PPP6R3, PPRC1, PPT1, PPT2, PPTC7, PPWD1, PPY, PPY2P, PQBP1, PRAC1, PRAC2, PRADC1, PRAF2, PRAG1, PRAM1, PRAME, PRAMEF1, PRAMEF10, PRAMEF11
PRAMEF12, PRAMEF13, PRAMEF14, PRAMEF15, PRAMEF17, PRAMEF18, PRAMEF19, PRAMEF2, PRAMEF20, PRAMEF22, PRAMEF25, PRAMEF26, PRAMEF27, PRAMEF33, PRAMEF4, PRAMEF5, PRAMEF6, PRAMEF7, PRAMEF8, PRAMEF9, PRAP1, PRB1, PRB2, PRB3, PRB4, PRC1, PRCC, PRCD, PRCP, PRDM1, PRDM10, PRDM10-DT, PRDM11, PRDM12, PRDM13, PRDM14, PRDM15, PRDM16, PRDM2, PRDM4, PRDM5, PRDM6, PRDM7, PRDM8, PRDM9, PRDX1, PRDX2, PRDX3, PRDX4, PRDX5
PRDX6, PREB, PRELID1, PRELID2, PRELID3A, PRELID3B, PRELP, PREP, PREPL, PREX1, PREX2, PRF1, PRG2, PRG3, PRG4, PRH2, PRICKLE1, PRICKLE2, PRICKLE3, PRICKLE4, PRIM1, PRIM2, PRIMA1, PRIMPOL, PRKAA1, PRKAA2, PRKAB1, PRKAB2, PRKACA, PRKACB, PRKACG, PRKAG1, PRKAG2, PRKAG3, PRKAR1A, PRKAR1B, PRKAR2A, PRKAR2B, PRKCA, PRKCB, PRKCD, PRKCE, PRKCG, PRKCH, PRKCI, PRKCQ, PRKCSH, PRKCZ, PRKD1, PRKD2
PRKD3, PRKDC, PRKG1, PRKG2, PRKN, PRKRA, PRKRIP1, PRKX, PRKY, PRL, PRLH, PRLHR, PRLR, PRM1, PRM2, PRM3, PRMT1, PRMT2, PRMT3, PRMT5, PRMT6, PRMT7, PRMT8, PRMT9, PRND, PRNP, PRNT, PROB1, PROC, PROCA1, PROCR, PRODH, PRODH2, PROK1, PROK2, PROKR1, PROKR2, PROM1, PROM2, PROP1, PRORP, PRORSD1P, PRORY, PROS1, PROSER1, PROSER2, PROSER3, PROX1, PROX2, PROZ
PRP4K, PRPF18, PRPF19, PRPF3, PRPF31, PRPF38A, PRPF38B, PRPF39, PRPF4, PRPF40A, PRPF40B, PRPF6, PRPF8, PRPH, PRPH2, PRPS1, PRPS1L1, PRPS2, PRPSAP1, PRPSAP2, PRR11, PRR12, PRR13, PRR14, PRR14L, PRR15, PRR15L, PRR16, PRR18, PRR19, PRR20A, PRR20B, PRR20C, PRR20D, PRR20E, PRR20G, PRR22, PRR23A, PRR23B, PRR23C, PRR23D1, PRR23D2, PRR23E, PRR25, PRR27, PRR29, PRR3, PRR30, PRR32, PRR33
PRR34, PRR35, PRR36, PRR4, PRR5, PRR5L, PRR7, PRR9, PRRC1, PRRC2A, PRRC2B, PRRC2C, PRRG1, PRRG2, PRRG3, PRRG4, PRRT1, PRRT1B, PRRT2, PRRT3, PRRT4, PRRX1, PRRX2, PRSS1, PRSS12, PRSS16, PRSS2, PRSS21, PRSS22, PRSS23, PRSS27, PRSS29P, PRSS3, PRSS33, PRSS35, PRSS36, PRSS37, PRSS38, PRSS3P2, PRSS41, PRSS42P, PRSS45P, PRSS46P, PRSS47P, PRSS48, PRSS50, PRSS51, PRSS53, PRSS54, PRSS55
PRSS56, PRSS57, PRSS58, PRSS8, PRTFDC1, PRTG, PRTN3, PRUNE1, PRUNE2, PRX, PRXL2A, PRXL2B, PRXL2C, PRY, PSAP, PSAPL1, PSAT1, PSCA, PSD, PSD2, PSD3, PSD4, PSEN1, PSEN2, PSENEN, PSG1, PSG11, PSG2, PSG3, PSG4, PSG5, PSG6, PSG7, PSG8, PSG9, PSIP1, PSKH1, PSKH2, PSMA1, PSMA2, PSMA3, PSMA4, PSMA5, PSMA6, PSMA7, PSMA8, PSMB1, PSMB10, PSMB11, PSMB2
PSMB3, PSMB4, PSMB5, PSMB6, PSMB7, PSMB8, PSMB9, PSMC1, PSMC2, PSMC3, PSMC3IP, PSMC4, PSMC5, PSMC6, PSMD1, PSMD10, PSMD11, PSMD12, PSMD13, PSMD14, PSMD2, PSMD3, PSMD4, PSMD5, PSMD6, PSMD7, PSMD8, PSMD9, PSME1, PSME2, PSME3, PSME3IP1, PSME4, PSMF1, PSMG1, PSMG2, PSMG3, PSMG3-AS1, PSMG4, PSORS1C1, PSORS1C2, PSPC1, PSPH, PSPHP1, PSPN, PSRC1, PSTK, PSTPIP1, PSTPIP2, PTAFR
PTAR1, PTBP1, PTBP2, PTBP3, PTCD1, PTCD2, PTCD3, PTCH1, PTCH2, PTCHD1, PTCHD3, PTCHD4, PTCRA, PTDSS1, PTDSS2, PTEN, PTER, PTF1A, PTGDR, PTGDR2, PTGDS, PTGER1, PTGER2, PTGER3, PTGER4, PTGES, PTGES2, PTGES3, PTGES3L, PTGFR, PTGFRN, PTGIR, PTGIS, PTGR1, PTGR2, PTGR3, PTGS1, PTGS2, PTH, PTH1R, PTH2, PTH2R, PTHLH, PTK2, PTK2B, PTK6, PTK7, PTMA, PTMS, PTN